IDLs (insertion/deletion loops)
Signalling relations curated in SPIKE. Organism: Homo sapiens.
IDLs are heteroduplex DNA molecules, in which the number of microsatellite-repeat units in the template and in the newly synthesized strand differ. In These heterogeneities the partner less nucleotide is partially extrahelical IDLs are addressedby the mismatch repair (MMR) system, which degrades the error-containing section of the newly synthesized strand and therefore provides the DNA polymerase with another chance to generate an error-free copy of the template sequence.

Downstream: IDLs activates (+) MutS-alpha complex by physical interaction, acting on MSH6 [Buermeyer 1999, PMID 10690417]
Downstream: IDLs activates (+) MutS-beta complex by physical interaction, acting on MSH2 [Buermeyer 1999, PMID 10690417]
Downstream: IDLs activates (+) MUTL-alpha by physical interaction, acting on PMS2 [Buermeyer 1999, PMID 10690417]
Interacts with: MutS-alpha complex [PMID 16612326]; MUTL-alpha [PMID 16612326]; MutS-beta complex [PMID 16612326]